The duplication of EsCBL10 increased the complexity of signaling in response to salt
Linking Duplication of a Calcium Sensor to Salt Tolerance in Eutrema salsugineum. Shea M. Monihan, et al. Plant Physiol. 2019 Mar;179(3):1176-1192. PMC6393783, F13

The duplication of EsCBL10 increased the complexity of signaling in response to salt. In Arabidopsis, AtSOS3 and AtCBL10 interact with and activate the protein kinase AtSOS2, which, in turn, activates the sodium-proton exchanger AtSOS1 (AtSOS pathway) in the plasma membrane (PM). AtSOS1 then transports sodium out of the cell, preventing its toxic accumulation. AtSOS3 and AtCBL10 have additional functions outside of activation of the AtSOS pathway. Homologs were identified in Eutrema and one gene, EsCBL10, has been duplicated. EsCBL10b has an enhanced ability to activate the SOS pathway and complements the Atcbl10 salt-sensitive phenotype. EsCBL10a complements both the Atcbl10 and Atsos3 salt-sensitive phenotypes but only weakly activates the SOS pathway. EsSOS3 activates the SOS pathway and complements the Atsos3 salt-sensitive phenotype.
